MNXR195642: malonyl-CoA:4-coumaroyl-CoA malonyltransferase(cyclizing)

Reaction: 3 malonyl-CoA (MNXM1106093) + (E)-4-coumaroyl-CoA (MNXM1363816) + 3 H(+) (MNXM1) = 3 CO2 (MNXM13) + 4 CoA (MNXM727276) + 2',4,4',6'-tetrahydroxychalcone (MNXM727324)
Mass and charge balanced.
Compounds:
- malonyl-CoA (MNXM1106093; chebi:57384), C24H33N7O19P3S, charge -5, SMILES CC(C)(COP(=O)([O-])OP(=O)([O-])OC[C@H]1O[C@@H](N2C=NC3=C2N=CN=C3N)[C@H](O)[C@@H]1OP(=O)([O-])[O-])[C@@H](O)C(=O)NCCC(=O)NCCSC(=O)CC(=O)[O-]
- (E)-4-coumaroyl-CoA (MNXM1363816; chebi:85008), C30H38N7O18P3S, charge -4, SMILES CC(C)(COP(=O)([O-])OP(=O)([O-])OC[C@H]1O[C@@H](N2C=NC3=C2N=CN=C3N)[C@H](O)[C@@H]1OP(=O)([O-])[O-])[C@@H](O)C(=O)NCCC(=O)NCCSC(=O)/C=C/C1=CC=C(O)C=C1
- H(+) (MNXM1; mnx:PROTON), H, charge 1, SMILES [H+]
- CO2 (MNXM13; chebi:16526), CO2, charge 0, SMILES O=C=O
- CoA (MNXM727276; chebi:57287), C21H32N7O16P3S, charge -4, SMILES CC(C)(COP(=O)([O-])OP(=O)([O-])OC[C@H]1O[C@@H](N2C=NC3=C2N=CN=C3N)[C@H](O)[C@@H]1OP(=O)([O-])[O-])[C@@H](O)C(=O)NCCC(=O)NCCS
- 2',4,4',6'-tetrahydroxychalcone (MNXM727324; chebi:15413), C15H12O5, charge 0, SMILES O=C(/C=C/C1=CC=C(O)C=C1)C1=C(O)C=C(O)C=C1O
EC numbers: 2.3.1.156 (phloroisovalerophenone synthase); 2.3.1.74 (chalcone synthase)

The same reaction in each source database:
- KEGG R01613 (malonyl-CoA:4-coumaroyl-CoA malonyltransferase(cyclizing)): p-Coumaroyl-CoA + 3 Malonyl-CoA <=> Naringenin chalcone + 4 CoA + 3 CO2
- MetaCyc NARINGENIN-CHALCONE-SYNTHASE-RXN: 3 H+ + (E)-4-coumaroyl-CoA + 3 malonyl-CoA => naringenin chalcone + 3 CO2 + 4 coenzyme A
- Rhea 11128: (E)-4-coumaroyl-CoA + 3 malonyl-CoA + 3 H(+) = 2',4,4',6'-tetrahydroxychalcone + 3 CO2 + 4 CoA
- ModelSEED rxn01179 (Malonyl-CoA:4-Coumaroyl-CoA malonyltransferase(cyclizing); 6'-deoxychalcone synthase; CHS; DOCS; R01613; chalcone synthase; chalcone synthetase; flavanone synthase; malonyl-CoA:4-coumaroyl-CoA malonyltransferase (cyclizing); naringenin-chalcone synthase): 2 H+ + 3 Malonyl-CoA + 4-Coumaroyl-CoA = 4 CoA + 3 CO2 + Isosalipurpol
